Proposed metabolic shift during biofilm induction in B
Genome-Wide Investigation of Biofilm Formation in Bacillus cereus. Fang Yan, et al. Appl Environ Microbiol. 2017 Jul 1;83(13):e00561-17. PMC5478996, F6

The proposed metabolic shift during biofilm induction in B. cereus. Most genes involved in this predicted metabolic pathway were found to be highly upregulated under biofilm induction (in LBGM) compared to non-biofilm induction (in LB) based on the results of the genome-wide transcriptome analysis by RNA-seq. The genes with different colors represent the difference in fold change in differential expression (LBGM versus LB). Dark green stands for highest induction, while dark brown stands for strongest repression. Numbers next to the gene name in the parentheses represent the fold changes in gene expression.

Text mining of the figure suggests these Homo sapiens genes: VCAN, ENO3, ENO2, ACSS2, LDHB, PRKG1, ABCD1, A4GALT, PTCRA, ENO1, LDHA, LDHC, ENO4
